Organism: Saccharomyces cerevisiae S288C
Source: YHTP2008, clusters from affinity purification and mass spectrometry

Subunits:
1. TFB2
2. TFB5

Related known complex: TFIIH complex; NEF3 complex 

Complex: High-throughput cluster 241